Pathway figure: Beneficial effects of hydroxytyrosol (HTyr) on insulin signaling through the enhancement of insulin signaling pathways
Paper: Impact of Olive Oil Components on the Expression of Genes Related to Type 2 Diabetes Mellitus. Camelia Munteanu, et al. Nutrients. 2025 Feb;17(3). PMC11820997, F3
Possible Homo sapiens genes, matched automatically to the figure's text: IL1B, IL6, TNF

Caption: Beneficial effects of hydroxytyrosol (HTyr) on insulin signaling through the enhancement of insulin signaling pathways. The polyphenol hydroxytyrosol (HTyr) in olive oil positively affects insulin signaling by strengthening critical insulin pathways. By stimulating the PI3K/Akt signaling pathway and IRS-1 (insulin receptor substrate 1), it increases insulin sensitivity and facilitates the uptake and metabolism of glucose. Furthermore, HTyr supports improved glucose regulation and metabolic health by lowering oxidative stress and inflammation, which helps minimize insulin resistance
